Macrophage Cargo Capacity (Virtual Cell model, repository virtualcell/vcdb)

cloned from '00 1-Cell PK acid/base/neut total' owned by user jsbaik
Monobasic molecule M transport simulator v.1

Mt is total concentration of M in each compartment.

a = apical lumen of intestine, where drug initially is introduced as high concentration. pH = 6.8

aMem = apical side membrane of enterocyte. Membrane potential Eam. -9.3mV

c = cytosolic compartment of enterocyte. pH = 7.0

m = mitochondria of enterocyte. pH = 8.0

mMem = mitochondrial membrane Membrane potential Emm = -160mV

b = basolateral lumen of enterocyte. pH = 7.4

bMem = basolateral side membrane of enterocyte. Membrane potential Ebm = 119mV

Compartments: l; m; EC; c; ecMem; lMem; mMem

Species
- Mt_m [m]: initial 0
- Mt_l [l]: initial 0
- Mt_e [EC]: initial 4.75
- Mt_c [c]: initial 0

Reactions
1. flux_ac: Mt_e [EC] <=> Mt_c [c]
   rate = ((Pn * ((fn_a * Mt_e) - (fn_c * Mt_c))) + (Pc * Na * ((fc_a * Mt_e) - (fc_c * Mt_c * exp(Na))) / ( - 1.0 + exp(Na))))
   with fc_a = (fn_a * (10.0 ^ (i * (pHa - pKa)))) 1, Pc = (10.0 ^ ( - 0.7 + logP_c)) um.s-1, Na = (c * Voltage_ecMem * (4.56 + _F_) / _R_ / (10.15 + _T_)) 1, fn_a = (1.0 / ((Wa / gamma_na) + (Kn_a / gamma_na) + (Wa * (10.0 ^ (i * (pHa - pKa))) / gamma_da) + (Kd_a * (10.0 ^ (i * (pHa - pKa))) / gamma_da))) 1, fn_c = (1.0 / ((Wc / gamma_nc) + (Kn_c / gamma_nc) + (Wc * (10.0 ^ (i * (pHc - pKa))) / gamma_dc) + (Kd_c * (10.0 ^ (i * (pHc - pKa))) / gamma_dc))) 1, Pn = (10.0 ^ ( - 0.7 + logP_n)) um.s-1, fc_c = (fn_c * (10.0 ^ (i * (pHc - pKa)))) 1, pKa = 9.6 1, i = floor( - c) 1, pHc = 7 1, logP_n = (((2.2 + (0.33 * logKow_n)) * ((c > 0.0) && (c < 0.001))) + ((2.2 + (0.33 * logKow_n)) * (c > 0.1)) + ((2.2 + (0.37 * logKow_n)) * (c < 0.0))) 1, logP_c = (((2.2 + (0.33 * logKow_c)) * ((c > 0.0) && (c < 0.001))) + ((2.0 + (0.37 * logKow_c)) * (c > 0.1)) + ((2.6 + (0.33 * logKow_c)) * (c < 0.0))) 1, pHa = 6.8 1, Kn_a = (1.22 * La * (10.0 ^ logP_n)) 1, gamma_da = 1 1, gamma_na = 1 1, Kd_a = (1.22 * La * (10.0 ^ logP_c)) 1, Wa = (1.0 - La) 1, La = 0 1, Kn_c = (1.22 * Lc * (10.0 ^ logP_n)) 1, gamma_dc = 0.737998 1, Wc = (1.0 - Lc) 1, gamma_nc = 1.23027 1, Kd_c = (1.22 * Lc * (10.0 ^ logP_c)) 1, Lc = 0.05 1, logKow_c = ( - 3.7 + logKow_n) 1, logKow_n = 3.1 1, c = 1 1
   in ecMem
2. flux_cl: Mt_c [c] <=> Mt_l [l]
   rate = ((Pn * ((fn_c * Mt_c) - (fn_l * Mt_l))) + (Pc * Nl * ((fc_c * Mt_c) - (fc_l * Mt_l * exp(Nl))) / ( - 1.0 + exp(Nl))))
   with Pc = (10.0 ^ ( - 0.7 + logP_c)) um.s-1, fn_l = (1.0 / ((Wb / gamma_nl) + (Kn_b / gamma_nl) + (Wb * (10.0 ^ (i * (pHl - pKa))) / gamma_dl) + (Kd_b * (10.0 ^ (i * (pHl - pKa))) / gamma_dl))) 1, fc_l = (fn_l * (10.0 ^ (i * (pHl - pKa)))) 1, fn_c = (1.0 / ((Wc / gamma_nc) + (Kn_c / gamma_nc) + (Wc * (10.0 ^ (i * (pHc - pKa))) / gamma_dc) + (Kd_c * (10.0 ^ (i * (pHc - pKa))) / gamma_dc))) 1, Pn = (10.0 ^ ( - 0.7 + logP_n)) um.s-1, Nl = - (c * (4.56 + _F_) * Voltage_lMem / _R_ / (10.15 + _T_)) 1, fc_c = (fn_c * (10.0 ^ (i * (pHc - pKa)))) 1, pKa = 9.6 1, i = floor( - c) 1, pHc = 7 1, logP_n = (((2.2 + (0.33 * logKow_n)) * ((c > 0.0) && (c < 0.001))) + ((2.2 + (0.33 * logKow_n)) * (c > 0.1)) + ((2.2 + (0.37 * logKow_n)) * (c < 0.0))) 1, pHl = 7.4 1, gamma_dl = 1 1, gamma_nl = 1 1, Kn_b = (1.22 * Lb * (10.0 ^ logP_n)) 1, Wb = (1.0 - Lb) 1, Kd_b = (1.22 * Lb * (10.0 ^ logP_c)) 1, Lb = 0 1, logP_c = (((2.2 + (0.33 * logKow_c)) * ((c > 0.0) && (c < 0.001))) + ((2.0 + (0.37 * logKow_c)) * (c > 0.1)) + ((2.6 + (0.33 * logKow_c)) * (c < 0.0))) 1, Kn_c = (1.22 * Lc * (10.0 ^ logP_n)) 1, gamma_dc = 0.737998 1, Wc = (1.0 - Lc) 1, gamma_nc = 1.23027 1, Kd_c = (1.22 * Lc * (10.0 ^ logP_c)) 1, Lc = 0.05 1, logKow_c = ( - 3.7 + logKow_n) 1, logKow_n = 3.1 1, c = 1 1
   in lMem
3. flux_cm: Mt_c [c] <=> Mt_m [m]
   rate = ((Pn * ((fn_c * Mt_c) - (fn_m * Mt_m))) + (Pc * Nm * ((fc_c * Mt_c) - (fc_m * Mt_m * exp(Nm))) / ( - 1.0 + exp(Nm))))
   with Pc = (10.0 ^ ( - 0.7 + logP_c)) um.s-1, fc_m = (fn_m * (10.0 ^ (i * (pHm - pKa)))) 1, fn_m = (1.0 / ((Wm / gamma_nm) + (Kn_m / gamma_nm) + (Wm * (10.0 ^ (i * (pHm - pKa))) / gamma_dm) + (Kd_m * (10.0 ^ (i * (pHm - pKa))) / gamma_dm))) 1, fn_c = (1.0 / ((Wc / gamma_nc) + (Kn_c / gamma_nc) + (Wc * (10.0 ^ (i * (pHc - pKa))) / gamma_dc) + (Kd_c * (10.0 ^ (i * (pHc - pKa))) / gamma_dc))) 1, Pn = (10.0 ^ ( - 0.7 + logP_n)) um.s-1, fc_c = (fn_c * (10.0 ^ (i * (pHc - pKa)))) 1, Nm = (c * Emm * _F_ / _R_ / (10.15 + _T_)) 1, pKa = 9.6 1, i = floor( - c) 1, pHc = 7 1, logP_n = (((2.2 + (0.33 * logKow_n)) * ((c > 0.0) && (c < 0.001))) + ((2.2 + (0.33 * logKow_n)) * (c > 0.1)) + ((2.2 + (0.37 * logKow_n)) * (c < 0.0))) 1, pHm = 8 1, Kn_m = (1.22 * Lm * (10.0 ^ logP_n)) 1, gamma_dm = 1 1, gamma_nm = 1 1, Kd_m = (1.22 * Lm * (10.0 ^ logP_c)) 1, Wm = (1.0 - Lm) 1, Lm = 0 1, logP_c = (((2.2 + (0.33 * logKow_c)) * ((c > 0.0) && (c < 0.001))) + ((2.0 + (0.37 * logKow_c)) * (c > 0.1)) + ((2.6 + (0.33 * logKow_c)) * (c < 0.0))) 1, Kn_c = (1.22 * Lc * (10.0 ^ logP_n)) 1, gamma_dc = 0.737998 1, Wc = (1.0 - Lc) 1, gamma_nc = 1.23027 1, Kd_c = (1.22 * Lc * (10.0 ^ logP_c)) 1, Lc = 0.05 1, logKow_c = ( - 3.7 + logKow_n) 1, logKow_n = 3.1 1, c = 1 1
   in mMem